Caption: Schematic of cell interactions and differentiation. Apoptosis was induced in SKOV3 cells using DDP. Following stimulation by apoptotic SKOV3 cells, M0 macrophages (M0-DS macrophages) express M2 macrophage markers, and promote the proliferation and migration of SKOV3 cells by activating the ERK pathway. DPP, cisplatin; IL, interleukin.
Paper: Apoptotic SKOV3 cells stimulate M0 macrophages to differentiate into M2 macrophages and promote the proliferation and migration of ovarian cancer cells by activating the ERK signaling pathway. Qun Zhang, et al. Int J Mol Med. 2020 Jan;45(1):10-22. PMC6889918, F5
Pathway figure: Cell interactions and differentiation
